Kinetic measurements of one enzymatic reaction
Thermus thermophilus: [amino-group carrier protein]-L-2-aminoadipate ligase (EC 6.3.2.43), lysW (Q5SH22), lysX (Q5SH23). Source: Discovery of proteinaceous N-modification in lysine biosynthesis of Thermus thermophilus (PMID 19620981).
  forward direction; cofactor Mg2+; recombinant; 60 °C; Km(L-2-Aminoadipate) 0.0021 ± 0.0002 M, kcat/Km(L-2-Aminoadipate) 400 M^-1 s^-1, concentration(ATP) 0.005 M, concentration(L-2-Aminoadipate) 0 to 0.005 M, concentration(LysW-C-terminal-L-glutamate) 0.001 M, kcat 0.85 ± 0.03 s^-1, concentration(unknown compound) 0.001 mg/ml, concentration(Mg2+) 0.001 M
  forward direction; cofactor Mg2+; recombinant; 60 °C; concentration(LysW-C-terminal-L-glutamate) 0.001 M, concentration(Mg2+) 0.001 M, concentration(unknown compound) 0.001 mg/ml, kcat 5.2 ± 1 s^-1, kcat/Km(ATP) 2700 M^-1 s^-1, Km(ATP) 0.0019 ± 0.0007 M, concentration(L-2-Aminoadipate) 0.005 M, concentration(ATP) 0 to 0.005 M
Thermus thermophilus: [amino-group carrier protein]-L-2-aminoadipate ligase (EC 6.3.2.43), lysX (Q5SH23), lysW (Q5SH22). Source: Discovery of proteinaceous N-modification in lysine biosynthesis of Thermus thermophilus (PMID 19620981).
  forward direction; cofactor Mg2+; recombinant; 60 °C; concentration(LysW-C-terminal-L-glutamate) 0 to 0.001 M, kcat 2 ± 0.1 s^-1, concentration(ATP) 0.005 M, kcat/Km(LysW-C-terminal-L-glutamate) 2.6e+04 M^-1 s^-1, concentration(L-2-Aminoadipate) 0.005 M, concentration(unknown compound) 0.001 mg/ml, Km(LysW-C-terminal-L-glutamate) 7.8e-05 ± 9e-06 M

Reaction: ATP + L-2-Aminoadipate + LysW-C-terminal-L-glutamate <-> ADP + Phosphate + LysW-C-terminal-N-(1,4-dicarboxybutan-1-yl)-L-glutamine (SABIO-RK)